# LldR regulon

Organism: Ralstonia eutropha H16
Source: RegPrecise 3
Regulator type: Transcription factor
Regulation mode: repressor
Size: 5 genes in 2 operons
Method: comparative genomics reconstruction; positions are relative to the first gene's start codon

Regulated operons:
Operon lldR
  Site: AATTGGTTGGACCAATC at -113 (score 5.7)
  lldR (H16_B0094): Lactate-responsive regulator LldR, GntR family
Operon lldE-lldG-lldF-lldP
  Site: GATTGGTCCAACCAATT at -84 (score 6.1)
  lldE (H16_B0093): L-lactate dehydrogenase, Fe-S oxidoreductase subunit
  lldG (H16_B0092): L-lactate dehydrogenase, subunit LldG
  lldF (H16_B0091): L-lactate dehydrogenase, iron-sulfur cluster-binding subunit
  lldP (H16_B0090): L-lactate permease

Biological process: Lactate utilization
Effector: L-lactate
Regulator family: GntR/Others
Regulator locus tag: H16_B0094
Regulog: LldR - Ralstonia
